Organisms with evidence: Arabidopsis thaliana, Escherichia coli str. K-12 substr. MG1655, Homo sapiens, Saccharomyces cerevisiae, Saccharomyces cerevisiae S288C
Source: MetaCyc

Steps:
1. GDP + a reduced thioredoxin => dGDP + an oxidized thioredoxin + H2O (EC 1.17.4.1)
   enzyme: GDP reductase [Arabidopsis thaliana], encoded by RNR1 (At2g21790) + RNR2A (At3g23580); cofactors: binuclear non-heme iron cluster
   enzyme: GDP reductase [Escherichia coli], encoded by nrdA (b2234) + nrdB (b2235); located in cytosol
   enzyme: GDP reductase [Homo sapiens], encoded by RRM1 (P23921) + RRM2 (P31350); cofactors: binuclear non-heme iron cluster; located in cytosol
   enzyme: GDP reductase [Saccharomyces cerevisiae], encoded by RNR2 (YJL026W) + RNR4 (YGR180C) + RNR1 (YER070W), RNR3 (YIL066C)
2. ATP + dGDP => ADP + dGTP (EC 2.7.4.6)
   enzyme: dGDP kinase [Escherichia coli], encoded by ndk (b2518), adk (b0474); located in cytosol
   enzyme: dGDP kinase [Arabidopsis thaliana], encoded by NDPK1 (At4g09320)
   enzyme: dGDP kinase [Homo sapiens], encoded by NME1 (P15531) + NME2 (P22392)
   enzyme: dGDP kinase [Saccharomyces cerevisiae], encoded by YNK1 (YKL067W)

Genes (15): RNR1, RNR2A, nrdA, nrdB, RRM1, RRM2, RNR2, RNR4, RNR3, ndk, NDPK1, NME1, NME2, adk, YNK1

Pathway name: guanosine deoxyribonucleotides de novo biosynthesis I

Identifier: PWY-7226
Pathway class: Guanosine Deoxyribonucleotide De Novo Biosynthesis
Part of: superpathway of guanosine nucleotides de novo biosynthesis I; superpathway of purine nucleotides de novo biosynthesis I
Linked pathways: GDP -> guanosine ribonucleotides de novo biosynthesis
Expected taxonomic range: Eukaryota; Archaea; Bacteria
